Organism: Tropheryma whipplei (strain TW08/27) (Whipple's bacillus)

Member: Flavin-dependent thymidylate synthase, gene thyX (TW633), UniProt Q83HF9, EC 2.1.1.148
  dUMP + (6R)-5,10-methylene-5,6,7,8-tetrahydrofolate + NADPH + H(+) = dTMP + (6S)-5,6,7,8-tetrahydrofolate + NADP(+) [RHEA:29043]
  Cofactors: FAD
  Evidence for the pathway: by sequence model

Pathway: dTTP biosynthesis (pyrimidine metabolism) in Tropheryma whipplei (strain TW08/27) (Whipple's bacillus).
